MNXR165518: glycine reductase

Reaction: [thioredoxin]-dithiol (MNXM1090213) + glycine (MNXM29) + phosphate (MNXM9) = [thioredoxin]-disulfide (MNXM1090214) + acetyl phosphate (MNXM280) + NH4(+) (MNXM729302) + H2O (WATER)
Not balanced or not checked.
Compounds:
- [thioredoxin]-dithiol (MNXM1090213; rheaG:10698)
- glycine (MNXM29; chebi:57305), C2H5NO2, charge 0, SMILES [NH3+]CC(=O)[O-]
- phosphate (MNXM9; chebi:43474), HO4P, charge -2, SMILES [H]OP(=O)([O-])[O-]
- [thioredoxin]-disulfide (MNXM1090214; rheaG:10700)
- acetyl phosphate (MNXM280; chebi:22191), C2H3O5P, charge -2, SMILES CC(=O)OP(=O)([O-])[O-]
- NH4(+) (MNXM729302; chebi:28938), H4N, charge 1, SMILES [H][N+]([H])([H])[H]
- H2O (WATER; mnx:WATER), H2O, charge 0, SMILES [H]O[H]
EC numbers: 1.21.4.2 (glycine reductase)

The same reaction in each source database:
- Rhea 12232: acetyl phosphate + [thioredoxin]-disulfide + NH4(+) + H2O = [thioredoxin]-dithiol + glycine + phosphate + H(+)
